WTIP
Organism: Homo sapiens
Identifier: A6NIX2
Protein name: Wilms tumor protein 1-interacting protein

Regulation collected from pathway and interaction resources:
- AR (Androgen receptor) regulates transcription of WTIP [HTRIdb; PMID 20610535]

Intercellular roles and location: intracellular